Glycogen biosynthesis in Shewanella baltica (strain OS195)

Class: Glycan biosynthesis

Member: 1,4-alpha-glucan branching enzyme GlgB, gene glgB (Sbal195_1357), UniProt A9KTJ1, EC 2.4.1.18
  Transfers a segment of a (1->4)-alpha-D-glucan chain to a primary hydroxy group in a similar glucan chain.
  Evidence for the pathway: by sequence model
Member: Glucose-1-phosphate adenylyltransferase, gene glgC (Sbal195_1360), UniProt A9KTJ4, EC 2.7.7.27
  alpha-D-glucose 1-phosphate + ATP + H(+) = ADP-alpha-D-glucose + diphosphate [RHEA:12120]
  Evidence for the pathway: by sequence model
